EC 6.3.1.5, NAD+ synthase (SABIO-RK enzyme)
Other names: deamido-NAD+:ammonia ligase (AMP-forming); NAD synthetase; NAD synthase; nicotinamide adenine dinucleotide synthetase; diphosphopyridine nucleotide synthetase
Class: Ligases > Forming carbon-nitrogen bonds > Acid-D-ammonia (or amine) ligases (amide synthases)

Reactions measured:
- ATP + NH3 + Deamino-NAD+ <-> NAD+ + Diphosphate + AMP
- ATP + NH4+ + Deamino-NAD+ <-> NAD+ + H+ + Diphosphate + AMP